maytenonic acid
Homo sapiens, Comparative Toxicogenomics Database, MeSH C001687

Maytenonic acid results in increased expression of mRNA:
- GCLC, HMOX1, NQO1 (PMID 27751938)

Maytenonic acid results in increased expression of protein:
- HMOX1 (PMID 27751938)
